Organism: Baumannia cicadellinicola subsp. Homalodisca coagulata

Sub-pathway: glycine from L-serine
Step 1 of 1: Serine hydroxymethyltransferase, gene glyA (BCI_0004), UniProt Q1LU81, EC 2.1.2.1
  (6R)-5,10-methylene-5,6,7,8-tetrahydrofolate + glycine + H2O = (6S)-5,6,7,8-tetrahydrofolate + L-serine [RHEA:15481]
  Cofactors: pyridoxal 5'-phosphate
  Location: Cytoplasm
  Function: Catalyzes the reversible interconversion of serine and glycine with tetrahydrofolate (THF) serving as the one-carbon carrier. This reaction serves as the major source of one-carbon groups required for the biosynthesis of purines, thymidylate, methionine, and other important biomolecules. Also exhibits THF-independent aldolase activity toward beta-hydroxyamino acids, producing glycine and aldehydes, via a retro-aldol mechanism.
  Evidence for the pathway: by sequence model

Pathway: glycine biosynthesis (amino-acid biosynthesis) in Baumannia cicadellinicola subsp. Homalodisca coagulata.
